Oxygen–Glucose Deprivation Promoted Fibroblast Senescence and Collagen Expression via IL11
Oxygen–Glucose Deprivation Promoted Fibroblast Senescence and Collagen Expression via IL11. Tongtong Song, et al. Int J Mol Sci. 2022 Oct;23(20):12090. PMC9603009, F11

A schematic diagram of the mechanism by which OGD promotes senescence and collagen expression in fibroblasts. We found that OGD may promote fibroblast senescence and collagen expression through IL11 inhibition of the IDO1/KYN metabolic pathway.

Text mining of the figure suggests these Homo sapiens genes: IL11, IDO1, CDKN2A, H3P10, TP53, TP63, TP73, CDKN1A, TCEAL1, NSG1, H3P16, COL6A1, COL6A2, COL6A3, COL6A5, COL6A6, COL7A1, COL8A1, COL8A2, COL9A1, COL9A2, COL9A3, COL10A1, COL11A1, COL11A2, COL12A1, COL13A1, COL14A1, COL15A1, COL16A1, COL17A1, COL18A1, COL19A1, COL20A1, COL21A1, COL22A1, COL23A1, COL24A1, COL25A1, COL26A1, COL27A1, COL28A1, COL1A1, COL1A2, COL4A1, COL4A2, COL4A3, COL4A4, COL4A5, COL4A6, COL5A1, COL5A2, COL5A3, ACTA1
